Pathway figure: Deletion of the Protein Kinase A Regulatory Subunit Leads to Deregulation of Mitochondrial Activation and Nuclear Duplication in Aspergillus fumigatus
Paper: Deletion of the Protein Kinase A Regulatory Subunit Leads to Deregulation of Mitochondrial Activation and Nuclear Duplication in Aspergillus fumigatus . Kevin K. Fuller, et al. Eukaryot Cell. 2009 Mar;8(3):271-277. PMC2653251, F6
Possible Homo sapiens genes, matched automatically to the figure's text: PRKAR2A, PRKACA, PRKAR2B, PRKAR1A, PRKAR1B, PRKACG, PRKACB

Caption: Summary. Upstream activation: a resting conidium senses environmental nutrients by an unknown signaling mechanism, ultimately leading to activation of adenylate cyclase and production of cAMP. PKA activation: binding of cAMP to PkaR leads to release and activation of PKA catalytic subunits. Downstream effects: phosphorylation of downstream targets leads to metabolic and cell cycle activation. Phenotypic outcome: metabolic activation leads to swelling and increased susceptibility to oxidative stress. In a ΔpkaR mutant, PKA is constitutively active, leading to these phenotypes in the absence of an extracellular trigger (i.e., nutrients). Also, in the mutant unregulated nuclear division leads to an increased accumulation of hyphal nuclei. It is possible that PKA lies upstream of only one branch, while an unknown pathway connects the two (dashed line).
